Pathway figure: Starch and sucrose metabolism pathway
Paper: Transcriptional Regulatory Network of GA Floral Induction Pathway in LA Hybrid Lily. Wenqi Li, et al. Int J Mol Sci. 2019 Jun;20(11):2694. PMC6600569, F22

Caption: Starch and sucrose metabolism pathway. The red boxes indicate Unigenes were assigned to the enzymes.
